Candidate Homo sapiens genes, from OCR of the figure and alias matching: CGAS, MAVS, TBK1, IRF3

Caption: Working model of the regulation of the type I interferon and NF-κB signaling pathway by TRIM9s. Upon virus infection, TBK1 is activated by adaptor molecules, such as MAVS and STING, phosphorylates IRF3 and provokes strong IFN production. On the other hand, these adaptor molecules activate IKK complex to promote NF-κB signaling. In the process, TRIM9s undergoes oligomerization and K63-linked auto-ubiquitination. Ubiquitinated TRIM9s serves as a platform to bridge GSK3β to TBK1, thus enhancing the oligomerization and auto-phosphorylation of TBK1. On the other hand, TRIM9s inhibits IκB degradation by suppressing β-TrCP activity, which leads to compromised NF-κB signaling and decreased production of pro-inflammatory cytokines.
Paper: TRIM9 short isoform preferentially promotes DNA and RNA virus-induced production of type I interferon by recruiting GSK3β to TBK1. Yunfei Qin, et al. Cell Res. 2016 May;26(5):613-628. PMC4856760, F8
Pathway figure: Working model of the regulation of the type I interferon and NFKB signaling pathway by TRIM9s
